iECW_1372: Extracellular exchange
Organism: Escherichia coli W
384 reactions.

Boundary reactions, extracellular space, leaves the system: N-Acetylmuramate; N-Acetylneuraminate; N-Acetyl-D-glucosamine 1-phosphate; N-Acetyl-D-mannosamine; N-Acetyl-D-galactosamine; 4-Amino-4-deoxy-L-arabinose modified core oligosaccharide lipid A; Acetaldehyde; O-Acetyl-L-serine; Adenine; N-Acetyl-D-glucosamine; N-Acetyl-D-galactosamine 1-phosphate; Ferric 2,3-dihydroxybenzoylserine; Adenosine; Adenosylcobalamin; Silver; Agmatine; 2-Oxoglutarate; Beta-Alanine; D-Alanine; Fe(III)hydroxamate; (R)-Propane-1,2-diol; (S)-Propane-1,2-diol; L-Alanine; D-Alanyl-D-alanine; Fe(III)hydoxamate, unloaded; D-Allose; Allantoin; AMP; N-Acetyl-D-glucosamine(anhydrous)N-Acetylmuramic acid; L-Arabinose; Arbutin; Aerobactin minus Fe3; Aerobactin; L-Arginine; L-Ascorbate; L-Asparagine; 1,4-alpha-D-glucan; 1,5-Diaminopentane; 2',3'-Cyclic AMP; 2',3'-Cyclic CMP; 2',3'-Cyclic GMP; 2',3'-Cyclic UMP; 2,3-diaminopropionate; Meso-2,6-Diaminoheptanedioate; 2-Dehydro-3-deoxy-D-gluconate; 3,4-Dihydroxyphenylacetaldehyde; 3 AMP; 3 CMP; Guanosine 3 phosphate; 3-hydroxycinnamic acid; 3-Hydroxypropanoate; 3-(3-hydroxy-phenyl)propionate; Arsenite; L-Aspartate; Biotin; Butyrate (n-C4:0); Butanesulfonate; 3 UMP; 4-Aminobutanoate; Cobinamide; 4-Hydroxyphenylacetaldehyde; Cadmium; Cys Gly; Choline; 5-Dehydro-D-gluconate; 5-Methylthio-D-ribose; L-alanine-D-glutamate; L-alanine-D-glutamate-meso-2,6-diaminoheptanedioate; L-alanine-D-glutamate-meso-2,6-diaminoheptanedioate-D-alanine; L-alanine-L-glutamate; Acetate; N,N'-diacetylchitobiose; Citrate; Ferrichrome; Chloramphenicol; Acetoacetate; CMP; Ferrichrome minus Fe(III); Fe-enterobactin; Core oligosaccharide lipid A; Generic ferrioxamine-Fe-III; Core oligosaccharide lipid A diphosphate; Ferroxamine minus Fe(3); Coprogen; L-Leucine; Formate; KDO(2)-lipid (A); Coprogen unloaded (no Fe(III)); L-Carnitine; Cold adapted KDO(2)-lipid (A); D-Carnitine; D-Fructose; Cytosine; Lipoate; L-Lysine; L-Lyxose; D-Malate; L-Malate; Maltose; Maltohexaose; Cu+; Hydrogen cyanide; Cyanate; D-Cysteine; Maltopentaose; Maltotriose; L-Cysteine; Fructoselysine; Cytidine; Deoxyadenosine; Maltotetraose; D-Mannose; D-Mannose 6-phosphate; DAMP; D-Fructuronate; Decanoate (n-C10:0); DCMP; 2(alpha-D-Mannosyl)-D-glycerate; Melibiose; Deoxycytidine; Methanol; L-Fucose; D-Methionine; Dodecanoate (n-C12:0); DGMP; L-Methionine; Deoxyguanosine; Fumarate; L-methionine-R-sulfoxide; L-Methionine Sulfoxide; Dihydroxyacetone; Minocycline; Myo-Inositol hexakisphosphate; S-Methyl-L-methionine; DIMP C10H12N4O7P; Deoxyinosine; Dimethyl sulfide; Dimethyl sulfoxide; Dopamine; Fusidic acid; Doxorubicin; DTMP; D-Mannitol; DUMP; D-Glucose 1-phosphate; Deoxyuridine; (enterobacterial common antigen)x4 core oligosaccharide lipid A; Methanesulfonate; Nitrous oxide; Phosphoethanolamine KDO(2)-lipid (A).

Boundary reactions, extracellular space, leaves the system: Enterochelin; Sn-Glycero-3-phosphocholine; Ethanolamine; Nicotinate; Sn-Glycero-3-phosphoethanolamine; NMN; Ethanesulfonate; Ethanol; D-Fructose 6-phosphate; Nitric oxide; Glycerophosphoglycerol; Nitrite; Nitrate; Formaldehyde; Fe(III)dicitrate; Novobiocin; (O16 antigen)x4 core oligosaccharide lipid A; Superoxide anion; Octadecanoate (n-C18:0); Sn-Glycero-3-phospho-1-inositol; Octadecenoate (n-C18:1); Octanoate (n-C8:0); Spermidine; Succinate; Glycerophosphoserine; Sucrose; Ornithine; Orotate; Phenylacetaldehyde; Sulfoacetate; D-tartrate; Phenethylamine; D-Glucose 6-phosphate; L-Phenylalanine; Protoheme; L-tartrate; Taurine; D-Galactose; Thiocyanate; Thiamin; (R)-Pantothenate; Propionate (n-C3:0); Propanal; L-Threonine; Beta D-Galactose; L-Threonine O-3-phosphate; Phenylpropanoate; Phosphonate; L-Proline; L-Prolinylglycine; Psicoselysine; Thymine; Thymidine; Trimethylamine; O-Phospho-L-serine; Trimethylamine N-oxide; Alpha-D-Galactose 1-phosphate; Trehalose; Putrescine; Pyridoxamine; Pyridoxal; L-Tryptophan; D-Galactarate; Pyridoxine; D-Galactonate; Pyruvate; Quinate; Alpha-D-Ribose 5-phosphate; L-Galactonate; Rifampin; Galactitol; D-Ribose; L-Rhamnose; D-Sorbitol; D-Galacturonate; D-Serine; Thiosulfate; L-Serine; D-Glucosamine; Shikimate; Tetradecanoate (n-C14:0); Tetradecenoate (n-C14:1); Sulfur dioxide; Sulfite; Tetracycline; Tyramine; D-Glucosamine 6-phosphate; L-Tyrosine; Phosphotyrosine; UDP-N-acetyl-D-glucosamine; Gamma-butyrobetaine; UDP-N-acetyl-D-galactosamine; UDPglucose; UDPgalactose; GDP; UDP-D-glucuronate; UMP; Uracil; Urea; D-Gluconate; Uridine; L-Valine; D-Glucarate; Xanthine; Xanthosine 5'-phosphate; Xanthosine; D-Xylose; L-Xylulose; D-Glucuronate; D-Glucuronate 1-phosphate; L-Glutamine; L-Glutamate; Glycine; D-Glyceraldehyde; Glycine betaine; Glycerol; (R)-Glycerate; Glycerol 2-phosphate; Glycerol 3-phosphate; Glycolate; GMP; Guanosine; Oxidized glutathione; Reduced glutathione; GTP; Guanine; Hydrogen; Hydrogen peroxide; Hydrogen sulfide; Hepta-acylated core oligosaccharide lipid A (E. coli); Hepta-acylated KDO(2)-lipid (A); Hexadecanoate (n-C16:0); Hexadecenoate (n-C16:1); Mercury charged 2; L-Histidine; L-Homoserine; Hexanoate (n-C6:0); Hypoxanthine; L-Idonate; L-Isoleucine; IMP; Indole; Myo-Inositol; Inosine; Isethionic acid; KDO(2)-lipid IV(A); D-Lactate; L-Lactate; Lactose; Ferrioxamine-B-fe.

Boundary reactions, extracellular space, leaves the system: 4-Hydroxyphenylacetate; 4-Aminobenzoate; Cis-Aconitate; 2-3-dihydroxybenzoylserine trimer-Fe-III; Ferrioxamine-B; Tricarballylate; Deoxyribose; Trithionate; 4-Hydroxy-L-threonine; Salmochelin-S4-Fe-III; D-Glycerate 2-phosphate; Ferrioxamine-E-fe; Ferrioxamine-E; L-gulonate; 2-3-dihydroxybenzoylserine trimer; Tetrathionate; Salmochelin-S4; Formamide; Membrane LPS mixture; Salmochelin-SX; 2-Aminoethylphosphonate; Isocitrate; Oxaloacetate; Salmochelin-S2-Fe-III; Phosphoenolpyruvate; Ferrioxamine-G; O-antigen-x20-core-oligosaccharide-lipid-A; L Cystine; Residual-atoms-of-reaction-DMBZIDSYN; Undecaprenyl diphosphate galactose-rhamnose-mannose-abequose-acetyl; 3 Nitrotyramine; Salmochelin-S2; 6 Aminopenicillanic acid; N Ribosylnicotinamide; 4 Hydroxyphenylacetic acid; Penicillin G; Aminoimidazole-riboside; 1-deoxy-D-xylulose; 3-Phospho-D-glycerate; Ferrioxamine-G-fe; Phenylacetic acid; Diacetyl C4H6O2; Salicin; Cellobiose; Undecaprenyl diphosphate galactose-rhamnose-mannose-abequose; D-Tagatose; D Galactosamine; Raffinose; R R 2 3 Butanediol C4H10O2; Ribitol; O6 antigen x4 core oligosaccharide lipid A; D Arabinose; Benzoate; 1,3-Propanediol; D-Arabitol; Iron; KO-KDO-LIPID A; 3 Hydroxyphenylacetic acid.

Boundary reactions, extracellular space, both ways: Calcium; Cob(I)alamin; Chloride; CO2; Co2+; Copper; Magnesium; Manganese; Molybdate; Sodium; Ammonium; Nickel; Fe2+; Iron (Fe3+); O2; Phosphate; Selenate; Selenite; Sulfate; Tungstate; D-Glucose; Zinc; H+; H2O; Potassium.

Boundary reactions, extracellular space, closed by default: Chitobiose.